# Small 40S Ribosomal Subunit

Organism: Homo sapiens

## Reactions it takes part in
L-Alanyl-tRNA(Ala) + [Large 60S Ribosomal Subunit:Small 40S Ribosomal Subunit:mRNA] => [L-Alanyl-tRNA(Ala):Large 60S Ribosomal Subunit:Small 40S Ribosomal Subunit:mRNA]
L-Arginyl-tRNA(Arg) + [Large 60S Ribosomal Subunit:Small 40S Ribosomal Subunit:mRNA] => [L-Arginyl-tRNA(Arg):Large 60S Ribosomal Subunit:Small 40S Ribosomal Subunit:mRNA]
L-Asparaginyl-tRNA(Asn) + [Large 60S Ribosomal Subunit:Small 40S Ribosomal Subunit:mRNA] => [L-Asparaginyl-tRNA(Asn):Large 60S Ribosomal Subunit:Small 40S Ribosomal Subunit:mRNA]
L-Aspartyl-tRNA(Asp) + [Large 60S Ribosomal Subunit:Small 40S Ribosomal Subunit:mRNA] => [L-Aspartyl-tRNA(Asp):Large 60S Ribosomal Subunit:Small 40S Ribosomal Subunit:mRNA]
L-Cysteinyl-tRNA(Cys) + [Large 60S Ribosomal Subunit:Small 40S Ribosomal Subunit:mRNA] => [L-Cysteinyl-tRNA(Cys):Large 60S Ribosomal Subunit:Small 40S Ribosomal Subunit:mRNA]
L-Glutaminyl-tRNA(Gln) + [Large 60S Ribosomal Subunit:Small 40S Ribosomal Subunit:mRNA] => [L-Glutaminyl-tRNA(Gln):Large 60S Ribosomal Subunit:Small 40S Ribosomal Subunit:mRNA]
L-Glutamyl-tRNA(Glu) + [Large 60S Ribosomal Subunit:Small 40S Ribosomal Subunit:mRNA] => [L-Glutamyl-tRNA(Glu):Large 60S Ribosomal Subunit:Small 40S Ribosomal Subunit:mRNA]
Glycyl-tRNA(Gly) + [Large 60S Ribosomal Subunit:Small 40S Ribosomal Subunit:mRNA] => [Glycyl-tRNA(Gly):Large 60S Ribosomal Subunit:Small 40S Ribosomal Subunit:mRNA]
L-Histidyl-tRNA(His) + [Large 60S Ribosomal Subunit:Small 40S Ribosomal Subunit:mRNA] => [L-Histidyl-tRNA(His):Large 60S Ribosomal Subunit:Small 40S Ribosomal Subunit:mRNA]
L-Isoleucyl-tRNA(Ile) + [Large 60S Ribosomal Subunit:Small 40S Ribosomal Subunit:mRNA] => [L-Isoleucyl-tRNA(Ile):Large 60S Ribosomal Subunit:Small 40S Ribosomal Subunit:mRNA]
L-Leucyl-tRNA(Leu) + [Large 60S Ribosomal Subunit:Small 40S Ribosomal Subunit:mRNA] => [L-Leucyl-tRNA(Leu):Large 60S Ribosomal Subunit:Small 40S Ribosomal Subunit:mRNA]
L-Lysyl-tRNA(Lys) + [Large 60S Ribosomal Subunit:Small 40S Ribosomal Subunit:mRNA] => [L-Lysyl-tRNA(Lys):Large 60S Ribosomal Subunit:Small 40S Ribosomal Subunit:mRNA]
L-Methionyl-tRNA(Met) + [Large 60S Ribosomal Subunit:Small 40S Ribosomal Subunit:mRNA] => [L-Methionyl-tRNA(Met):Large 60S Ribosomal Subunit:Small 40S Ribosomal Subunit:mRNA]
L-Phenylalanyl-tRNA(Phe) + [Large 60S Ribosomal Subunit:Small 40S Ribosomal Subunit:mRNA] => [L-Phenylalanyl-tRNA(Phe):Large 60S Ribosomal Subunit:Small 40S Ribosomal Subunit:mRNA]
L-Prolyl-tRNA(Pro) + [Large 60S Ribosomal Subunit:Small 40S Ribosomal Subunit:mRNA] => [L-Prolyl-tRNA(Pro):Large 60S Ribosomal Subunit:Small 40S Ribosomal Subunit:mRNA]
L-Seryl-tRNA(Ser) + [Large 60S Ribosomal Subunit:Small 40S Ribosomal Subunit:mRNA] => [L-Seryl-tRNA(Ser):Large 60S Ribosomal Subunit:Small 40S Ribosomal Subunit:mRNA]
L-Threonyl-tRNA(Thr) + [Large 60S Ribosomal Subunit:Small 40S Ribosomal Subunit:mRNA] => [L-Threonyl-tRNA(Thr):Large 60S Ribosomal Subunit:Small 40S Ribosomal Subunit:mRNA]
L-Tryptophyl-tRNA(Trp) + [Large 60S Ribosomal Subunit:Small 40S Ribosomal Subunit:mRNA] => [L-Tryptophyl-tRNA(Trp):Large 60S Ribosomal Subunit:Small 40S Ribosomal Subunit:mRNA]
L-Tyrosyl-tRNA(Tyr) + [Large 60S Ribosomal Subunit:Small 40S Ribosomal Subunit:mRNA] => [L-Tyrosyl-tRNA(Tyr):Large 60S Ribosomal Subunit:Small 40S Ribosomal Subunit:mRNA]
L-Valyl-tRNA(Val) + [Large 60S Ribosomal Subunit:Small 40S Ribosomal Subunit:mRNA] => [L-Valyl-tRNA(Val):Large 60S Ribosomal Subunit:Small 40S Ribosomal Subunit:mRNA]

## Subunits
40S ribosomal protein S2 (RPS2, UniProt P15880)
40S ribosomal protein S3 (RPS3, UniProt P23396), EC 4.2.99.18. Involved in translation as a component of the 40S small ribosomal subunit (PubMed:8706699). Has endonuclease activity and plays a role in repair of damaged DNA (PubMed:7775413). Cleaves phosphodiester bonds of DNAs containing altered bases with broad specificity and cleaves supercoiled DNA more efficiently than relaxed DNA (PubMed:15707971). Displays high binding affinity for 7,8-dihydro-8-oxoguanine (8-oxoG), a common DNA lesion caused by reactive oxygen species (ROS) (PubMed:14706345). Has also been shown to bind with similar affinity to intact and damaged DNA (PubMed:18610840). Stimulates the N-glycosylase activity of the base excision protein OGG1 (PubMed:15518571). Enhances the uracil excision activity of UNG1 (PubMed:18973764). Also stimulates the cleavage of the phosphodiester backbone by APEX1 (PubMed:18973764). When located in the mitochondrion, reduces cellular ROS levels and mitochondrial DNA damage (PubMed:23911537). Has also been shown to negatively regulate DNA repair in cells exposed to hydrogen peroxide (PubMed:17049931). Plays a role in regulating transcription as part of the NF-kappa-B p65-p50 complex where it binds to the RELA/p65 subunit, enhances binding of the complex to DNA and promotes transcription of target genes (PubMed:18045535). Represses its own translation by binding to its cognate mRNA (PubMed:20217897). Binds to and protects TP53/p53 from MDM2-mediated ubiquitination (PubMed:19656744). Involved in spindle formation and chromosome movement during mitosis by regulating microtubule polymerization (PubMed:23131551). Involved in induction of apoptosis through its role in activation of CASP8 (PubMed:14988002). Induces neuronal apoptosis by interacting with the E2F1 transcription factor and acting synergistically with it to up-regulate pro-apoptotic proteins BCL2L11/BIM and HRK/Dp5 (PubMed:20605787). Interacts with TRADD following exposure to UV radiation and induces apoptosis by caspase-dependent JNK activation (PubMed:22510408).
40S ribosomal protein S3a (RPS3A, UniProt P61247). May play a role during erythropoiesis through regulation of transcription factor DDIT3.
40S ribosomal protein S4, X isoform (RPS4X, UniProt P62701)
40S ribosomal protein S5 (RPS5, UniProt P46782)
40S ribosomal protein S6 (RPS6, UniProt P62753). May play an important role in controlling cell growth and proliferation through the selective translation of particular classes of mRNA.
40S ribosomal protein S7 (RPS7, UniProt P62081). Required for rRNA maturation.
40S ribosomal protein S8 (RPS8, UniProt P62241)
40S ribosomal protein S9 (RPS9, UniProt P46781)
40S ribosomal protein S10 (RPS10, UniProt P46783). Component of the 40S ribosomal subunit.
40S ribosomal protein S11 (RPS11, UniProt P62280)
40S ribosomal protein S12 (RPS12, UniProt P25398)
40S ribosomal protein S13 (RPS13, UniProt P62277)
40S ribosomal protein S14 (RPS14, UniProt P62263)
40S ribosomal protein S15 (RPS15, UniProt P62841)
40S ribosomal protein S15a (RPS15A, UniProt P62244)
40S ribosomal protein S16 (RPS16, UniProt P62249)
40S ribosomal protein S17 (RPS17, UniProt P08708)
40S ribosomal protein S18 (RPS18, UniProt P62269). Located at the top of the head of the 40S subunit, it contacts several helices of the 18S rRNA.
40S ribosomal protein S19 (RPS19, UniProt P39019). Required for pre-rRNA processing and maturation of 40S ribosomal subunits.
40S ribosomal protein S20 (RPS20, UniProt P60866)
40S ribosomal protein S21 (RPS21, UniProt P63220)
40S ribosomal protein S23 (RPS23, UniProt P62266)
40S ribosomal protein S24 (RPS24, UniProt P62847). Required for processing of pre-rRNA and maturation of 40S ribosomal subunits.
40S ribosomal protein S25 (RPS25, UniProt P62851)
40S ribosomal protein S26 (RPS26, UniProt P62854)
40S ribosomal protein S27 (RPS27, UniProt P42677)
40S ribosomal protein S28 (RPS28, UniProt P62857)
40S ribosomal protein S29 (RPS29, UniProt P62273)
40S ribosomal protein S30 (FAU, UniProt P62861)
40S ribosomal protein SA (RPSA, UniProt P08865). Required for the assembly and/or stability of the 40S ribosomal subunit. Required for the processing of the 20S rRNA-precursor to mature 18S rRNA in a late step of the maturation of 40S ribosomal subunits. Also functions as a cell surface receptor for laminin. Plays a role in cell adhesion to the basement membrane and in the consequent activation of signaling transduction pathways. May play a role in cell fate determination and tissue morphogenesis. Acts as a PPP1R16B-dependent substrate of PPP1CA. Also acts as a receptor for several other ligands, including the pathogenic prion protein, viruses, and bacteria.
Receptor of activated protein C kinase 1 (RACK1, UniProt P63244). Scaffolding protein involved in the recruitment, assembly and/or regulation of a variety of signaling molecules. Interacts with a wide variety of proteins and plays a role in many cellular processes. Component of the 40S ribosomal subunit involved in translational repression (PubMed:23636399). Involved in the initiation of the ribosome quality control (RQC), a pathway that takes place when a ribosome has stalled during translation, by promoting ubiquitination of a subset of 40S ribosomal subunits (PubMed:28132843). Binds to and stabilizes activated protein kinase C (PKC), increasing PKC-mediated phosphorylation. May recruit activated PKC to the ribosome, leading to phosphorylation of EIF6. Inhibits the activity of SRC kinases including SRC, LCK and YES1. Inhibits cell growth by prolonging the G0/G1 phase of the cell cycle. Enhances phosphorylation of BMAL1 by PRKCA and inhibits transcriptional activity of the BMAL1-CLOCK heterodimer. Facilitates ligand-independent nuclear translocation of AR following PKC activation, represses AR transactivation activity and is required for phosphorylation of AR by SRC. Modulates IGF1R-dependent integrin signaling and promotes cell spreading and contact with the extracellular matrix. Involved in PKC-dependent translocation of ADAM12 to the cell membrane. Promotes the ubiquitination and proteasome-mediated degradation of proteins such as CLEC1B and HIF1A. Required for VANGL2 membrane localization, inhibits Wnt signaling, and regulates cellular polarization and oriented cell division during gastrulation. Required for PTK2/FAK1 phosphorylation and dephosphorylation. Regulates internalization of the muscarinic receptor CHRM2. Promotes apoptosis by increasing oligomerization of BAX and disrupting the interaction of BAX with the anti-apoptotic factor BCL2L. Inhibits TRPM6 channel activity. Regulates cell surface expression of some GPCRs such as TBXA2R. Plays a role in regulation of FLT1-mediated cell migration. Involved in the transport of ABCB4 from the Golgi to the apical bile canalicular membrane (PubMed:19674157). Promotes migration of breast carcinoma cells by binding to and activating RHOA (PubMed:20499158).